5-carboxamidotryptamine
Homo sapiens, Comparative Toxicogenomics Database, MeSH C047087

Interactions in context:
- 5-carboxamidotryptamine binds to and results in increased activity of HTR1A protein (PMID 15482641)
- [3,N-dimethyl-N-(1-methyl-3-(4-methylpiperidin-1-yl)propyl)benzenesulfonamide binds to and results in decreased activity of HTR7 protein] inhibits the reaction [5-carboxamidotryptamine results in increased abundance of Cyclic AMP] (PMID 14578406)
- [5-carboxamidotryptamine binds to and results in increased activity of HTR7 protein] which results in increased abundance of Cyclic AMP (PMID 14578406)
- [Clozapine binds to and results in decreased activity of HTR7 protein] inhibits the reaction [5-carboxamidotryptamine results in increased abundance of Cyclic AMP] (PMID 14578406)
- [Ketanserin binds to and results in decreased activity of HTR7 protein] inhibits the reaction [5-carboxamidotryptamine results in increased abundance of Cyclic AMP] (PMID 14578406)
- [mesulergine binds to and results in decreased activity of HTR7 protein] inhibits the reaction [5-carboxamidotryptamine results in increased abundance of Cyclic AMP] (PMID 14578406)
- [Metergoline binds to and results in decreased activity of HTR7 protein] inhibits the reaction [5-carboxamidotryptamine results in increased abundance of Cyclic AMP] (PMID 14578406)
- [Mianserin binds to and results in decreased activity of HTR7 protein] inhibits the reaction [5-carboxamidotryptamine results in increased abundance of Cyclic AMP] (PMID 14578406)
- [Ritanserin binds to and results in decreased activity of HTR7 protein] inhibits the reaction [5-carboxamidotryptamine results in increased abundance of Cyclic AMP] (PMID 14578406)
- [Spiperone binds to and results in decreased activity of HTR7 protein] inhibits the reaction [5-carboxamidotryptamine results in increased abundance of Cyclic AMP] (PMID 14578406)
- [volinanserin binds to and results in decreased activity of HTR7 protein] inhibits the reaction [5-carboxamidotryptamine results in increased abundance of Cyclic AMP] (PMID 14578406)

Effects on cell and tissue processes:
- 5-carboxamidotryptamine results in increased vasoconstriction, in Thoracic Arteries (PMID 30448555)
- N-Methyl-3,4-methylenedioxyamphetamine inhibits the reaction [5-carboxamidotryptamine results in increased vasoconstriction], in Thoracic Arteries (PMID 30448555)
